A lipid-related gene of Caenorhabditis elegans (LIPID MAPS Proteome Database).

Similarity: Belongs to the acyl-CoA dehydrogenase family.
GO function: acyl-CoA dehydrogenase activity (IEA); flavin adenine dinucleotide binding (IEA)
Domains: Acyl-CoA dehydrogenase, conserved site; Acyl-CoA dehydrogenase/oxidase C-terminal; Acyl-CoA dehydrogenase/oxidase, N-terminal; Acyl-CoA dehydrogenase/oxidase, N-terminal and middle domain; Acyl-CoA oxidase/dehydrogenase, central domain

The entry described above is acdh-5, Protein ACDH-5 (Caenorhabditis elegans).